# Mimiviridae putative ATP-dependent helicase
KEGG ortholog K26904

## Functional classification
  KEGG Orthology (KO) > Not Included in Pathway or Brite > Unclassified: genetic information processing > Viral proteins
